Compound: 1-Linoleoylglycerophosphocholine
KEGG compound C04100
Also called: 1-Linoleoyl-sn-glycero-3-phosphocholine

## Properties
  Formula: C26H51NO7P
  Exact mass: 520.3403
  Mol weight: 520.66

## Classification
  Lipids > GP  Glycerophospholipids > GP01 Glycerophosphocholines > GP0105 Monoacylglycerophosphocholines

## Cross-references
  PubChem: 6791
  ChEBI: 28733
  LIPIDMAPS: LMGP01050035
  NIKKAJI: J1.892.187A
